Organism: Homo sapiens

Regulation collected from pathway and interaction resources:
- FOXF2 (Forkhead box protein F2) represses transcription of [this gene product] [TRRUST, DoRothEA confidence D; PMID 19562724]
- hsa-miR-219 targets the mRNA of [this gene product] [ncRDeathDB; PMID 24974767]
- hsa-miR-219a-1-3p targets the mRNA of [this gene product] [ncRDeathDB; PMID 24974767]
- hsa-miR-219a-2-3p targets the mRNA of [this gene product] [ncRDeathDB; PMID 24974767]
- Small molecules without a cited paper, each acts on [this gene product]: 5743 [CancerDrugsDB]

Intercellular roles and location: intracellular

Target: MT1F
Identifier: P04733
Protein name: Metallothionein-1F